HPA (cpd15608) in ModelSEED biochemistry

formula C7H13O2, charge -1, mass 129.0; SMILES CCCCCCC(=O)[O-]; InChIKey MNWFXJYAOYHMED-UHFFFAOYSA-M

Synonyms: (7:0); 1-hexanecarboxylate; CH3-[CH2]5-COO(-); Heptanoic acid; enanthate; enanthic acid; enanthylate; heptanoate

KEGG C17714; MetaCyc CPD-7619; ChEBI 32362; BiGG hpa

Formed in:
- H2O + NAD + Heptanal => NADH + 2 H+ + HPA (rxn09974, EC 1.2.1.5)
- H2O + O2 + Heptanal => H2O2 + H+ + HPA (rxn19119, EC 1.2.3.1)
- HPA [outside] <=> HPA [inside] (rxn29359)
- O2 + Heptanal => H2O2 + HPA (rxn30947)
- H2O + NADP + Heptanal => NADPH + 2 H+ + HPA (rxn36514, EC 1.2.1.5)
Consumed in:
- HPA [outside] => 4-Hydroxyphenylacetate [inside] (rxn11328)
- ATP + CoA + HPA <=> PPi + AMP + heptanoyl-CoA (rxn51853)
- ATP + NADPH + H+ + HPA <=> NADP + PPi + AMP + Heptanal (rxn56629)